GRK2 as negative modulator of NO bioavailability: Implications for cardiovascular disease
GRK2 as negative modulator of NO bioavailability: Implications for cardiovascular disease. Alessandro Cannavo, et al. Cell Signal. ;41:33-40. PMC5500446, F2

Catecholamine (CA) mediated activation of β2-adrenergic receptor (β2AR) lead to Akt and endothelial nitric oxide synthase (eNOS) activation. eNOS converts the amino acid L-arginine to form L-citrulline and the free radical NO. The NO then reacts with glutathione (GSH) to form S-nitrosoglutathione (GSNO). GSNO transfers its NO group to the sulfhydryl (-SH) group of the Cysteine in position 340 of GRK2 protein to form S-nitrosothiol-GRK2 (SNO-GRK2). Following this modification GRK2 loses its ability to phosphorylate and desensitize/downregulate the β2AR leading to an enhancement of its signaling pathway.
